The Nrf2/Keap1 signaling pathway
Hydrogen peroxide – production, fate and role in redox signaling of tumor cells. Claudia Lennicke, et al. Cell Commun Signal. 2015;13:39. PMC4570748, F3

The Nrf2/Keap1 signaling pathway. Under basal conditions Nrf2 is bound by two molecules of Keap1, poly-ubiquitinylated by the Cul3 system and thereby marked for proteasomal degradation. Only a small portion of Nrf2 escapes from this degradation process and translocates to the nucleus to maintain the basal expression of anti-oxidant response genes. Under stress conditions like elevated levels of H2O2 Keap1 is modified at redox sensitive cysteine residues leading to an impaired conformation and inactivation of Keap1. Newly translated Nrf2 escapes ubiquitinylation, translocates to the nucleus and induces the anti-oxidative stress response. Mechanisms for the continuously accumulation of Nrf2 in the nucleus of several cancer cells can be triggered by (i) mutations of Keap1 associated with its inactivation, (ii) epigenetic silencing of Keap1 and (iii) mutations of oncogenes such as K-ras, B-raf and c-myc leading to the transcriptional induction of Nrf2.
